# Chrnb4
Organism: Mus musculus
Protein name: Neuronal acetylcholine receptor subunit beta-4

Ligands in cell-cell communication lists:
- Slurp1 (Secreted Ly-6/uPAR-related protein 1): listed by CellChatDB v2, LIANA mouse consensus, OmniPath ligrecextra; SLURP signalling; secreted signaling; KEGG: mmu04080; PMID 29192197
- Slurp2 (Secreted Ly-6/uPAR domain-containing protein 2): listed by CellChatDB v2, OmniPath ligrecextra; SLURP signalling; secreted signaling; KEGG: mmu04080; PMID 27485575
- Acetylcholine: listed by MEBOCOST; metabolite receptor
- Ach (made or released through Chat+Slc18a3): listed by NeuronChatDB; Neurotransmitter